MNXR179473: RXN-5984

Reaction: (4R,5S)-dethiobiotin (MNXM1020) + sulfur (MNXM1107418) = 4,5-secobiotin (MNXM735361)
Mass and charge balanced.
Compounds:
- (4R,5S)-dethiobiotin (MNXM1020; chebi:149473), C10H17N2O3, charge -1, SMILES C[C@@H]1NC(=O)N[C@@H]1CCCCCC(=O)[O-]
- sulfur (MNXM1107418; chebi:26833), S, charge 0, SMILES S
- 4,5-secobiotin (MNXM735361; metacycM:CPD-5662), C10H17N2O3S, charge -1, SMILES O=C([O-])CCCCCC1NC(=O)NC1CS

The same reaction in each source database:
- ModelSEED rxn30863 (RXN-5984; reac_840): S + Dethiobiotin = 9-mercaptodesthiobiotin
